Pathway: CMP-3-deoxy-D-manno-octulosonate biosynthesis
Organism: Aeromonas hydrophila subsp. hydrophila (strain ATCC 7966 / DSM 30187 / BCRC 13018 / CCUG 14551 / JCM 1027 / KCTC 2358 / NCIMB 9240 / NCTC 8049)

Class: Nucleotide-sugar biosynthesis

Sub-pathway: CMP-3-deoxy-D-manno-octulosonate from 3-deoxy-D-manno-octulosonate and CTP
Step 1 of 1: 3-deoxy-manno-octulosonate cytidylyltransferase, gene kdsB (AHA_2775), UniProt A0KLX9, EC 2.7.7.38
  3-deoxy-alpha-D-manno-oct-2-ulosonate + CTP = CMP-3-deoxy-beta-D-manno-octulosonate + diphosphate [RHEA:23448]
  Location: Cytoplasm
  Function: Activates KDO (a required 8-carbon sugar) for incorporation into bacterial lipopolysaccharide in Gram-negative bacteria.
  Evidence for the pathway: by sequence model
